Regulation of melanocyte differentiation enabled by edn3b Drer
GO-CAM causal activity model. Organism: Danio rerio.
Gene products: edn3b

Activities:
1. activity of edn3b [mutant phenotype: PMID 39147717]
   is causally upstream of or within regulation of iridophore differentiation [mutant phenotype: PMID 39147717]

2. activity of edn3b [mutant phenotype: PMID 39147717]
   is causally upstream of or within regulation of melanocyte differentiation [mutant phenotype: PMID 39147717]